# cytotoxic T-lymphocyte-associated protein 4
KEGG ortholog K06538
Symbol: CTLA4, CD152

[Pathways]
* Cell adhesion molecules (map04514)
* T cell receptor signaling pathway (map04660)
* Autoimmune thyroid disease (map05320)
* Rheumatoid arthritis (map05323)

[Diseases]
* Systemic lupus erythematosus (H00080)
* Hashimoto thyroiditis (H00081)
* Allograft rejection (H00083)
* Autoimmune lymphoproliferative syndromes (H00108)
* Type 1 diabetes mellitus (H00408)
* Rasmussen encephalitis (H01812)
* Celiac disease (H02123)

[Functional classification]
* KEGG Orthology (KO) > Brite Hierarchies > Protein families: signaling and cellular processes > CD molecules
* CD molecules > Proteins

[Genes in model organisms]
* Homo sapiens (human): CTLA4
* Mus musculus (house mouse): Ctla4
* Rattus norvegicus (rat): Ctla4
* Danio rerio (zebrafish): cd28

[References]
* Harper K et al. CTLA-4 and CD28 activated lymphocyte molecules are closely related in both mouse and human as to sequence, message expression, gene structure, and chromosomal location. J Immunol 147:1037-44 (1991) PMID:1713603
* Linsley PS et al. CTLA-4 is a second receptor for the B cell activation antigen B7. J Exp Med 174:561-9 (1991) PMID:1714933
* Chen L. Co-inhibitory molecules of the B7-CD28 family in the control of T-cell immunity. Nat Rev Immunol 4:336-47 (2004) doi:10.1038/nri1349
